Organism: Rhizobiales
Source: RegPrecise 3
Regulator type: Transcription factor
Regulation mode: activator (repressor)
Genomes: Mesorhizobium loti MAFF303099 (4 genes); Rhizobium sp. NGR234 (21 genes); Brucella melitensis 16M (6 genes); Xanthobacter autotrophicus Py2 (42 genes); Agrobacterium tumefaciens str. C58 (Cereon) (10 genes); Rhizobium leguminosarum bv. viciae 3841 (17 genes); Bradyrhizobium japonicum USDA 110 (24 genes); Rhodopseudomonas palustris CGA009 (27 genes); Mesorhizobium sp. BNC1 (6 genes); Sinorhizobium meliloti 1021 (8 genes); Bradyrhizobium sp. BTAi1 (30 genes); Nitrobacter winogradskyi Nb-255 (5 genes); Rhizobium etli CFN 42 (21 genes); Azorhizobium caulinodans ORS 571 (27 genes)
Most common sites: TGTCTAAAAATAGTGCA, TGGCTAAAAATAATGCA, TGCCTAATTCTTATGCG, TGCATAATTTTTGAGCA, CGCACAAAATTTCATCA, TGCCTATTTCTGAGGCA

Regulated gene orthologs, most conserved first:
- glnB (Nitrogen regulatory protein P-II): 13 of 14 genomes (mll0345, NGR_c14750, BMEI0978, Xaut_3586, Atu1769, RL2393, blr4948, RPA2966, SMc00947, BBta_4580, Nwi_1903, RHE_CH02103, AZC_1602)
- glnA (Glutamine synthetase type I (EC 6.3.1.2)): 13 of 14 genomes (mll0343, NGR_c14740, BMEI0979, Xaut_3585, Atu1770, RL2392, blr4949, RPA2967, SMc00948, BBta_4581, Nwi_1904, RHE_CH02102, AZC_1601)
- amtB (Ammonium transporter): 12 of 14 genomes (mll4246, NGR_c31490, BMEI0167, Xaut_2208, RL4564, blr0613, RPA0275, Meso_3236, SMc03807, BBta_0292, RHE_CH03973, AZC_4226)
- glnK (Nitrogen regulatory protein P-II): 11 of 14 genomes (mll4247, NGR_c31500, Xaut_2209, RL4565, blr0612, RPA0274, Meso_3237, SMc03806, BBta_0293, RHE_CH03974, AZC_4227)
- nifR3 (Predicted oxidoreductase, FAD binding): 10 of 14 genomes (NGR_c12950, BMEI0864, Xaut_4401, Atu1444, RL2255, RPA2591, SMc01041, BBta_4068, Nwi_1443, RHE_CH01946)
- ntrB (Nitrogen regulation protein NR(II) (EC 2.7.3.-)): 10 of 14 genomes (NGR_c12960, BMEI0865, Xaut_4400, Atu1445, RL2256, RPA2592, SMc01042, BBta_4069, Nwi_1444, RHE_CH01947)
- ntrC (Nitrogen regulation protein NR(I), Fis family): 10 of 14 genomes (NGR_c12970, BMEI0866, Xaut_4399, Atu1446, RL2257, RPA2593, SMc01043, BBta_4070, Nwi_1445, RHE_CH01948)
- nrtA (Nitrate ABC transporter, substrate-binding component): 7 of 14 genomes (NGR_b15160, Xaut_1084, Atu3905, pRL100344, BBta_2817, RHE_PF00452, AZC_0686)
- nrtB (Nitrate ABC transporter, permease component): 7 of 14 genomes (NGR_b15170, Xaut_1083, Atu3904, pRL100345, BBta_2819, RHE_PF00453, AZC_0685)
- nrtC (Nitrate ABC transporter, ATP-binding component): 7 of 14 genomes (NGR_b15180, Xaut_1082, Atu3903, pRL100346, BBta_2820, RHE_PF00454, AZC_0684)
- nasA (Assimilatory nitrate reductase, large subunit (EC:1.7.99.4)): 7 of 14 genomes (NGR_b11370, Xaut_1078, blr2809, Meso_1453, BBta_2823, RHE_CH01780, AZC_0679)
- uctA (Urea carboxylase-related ABC transporter, substrate-binding component): 7 of 14 genomes (NGR_b03900, Xaut_1227, pRL90288, RPA1410, BBta_0739, RHE_PE00123, AZC_4397)
- uctB (Urea carboxylase-related ABC transporter, permease component): 6 of 14 genomes (NGR_b03890, Xaut_1226, pRL90289, RPA1409, RHE_PE00122, AZC_4398)
- uctC (Urea carboxylase-related ABC transporter, ATP-binding component): 6 of 14 genomes (NGR_b03880, Xaut_1225, pRL90290, RPA1408, RHE_PE00121, AZC_4399)
- narK (Nitrate/nitrite antiporter): 5 of 14 genomes (NGR_b17280, blr2806, Meso_1450, SMb20436, RHE_CH01783)
- nasD (Nitrite reductase, large subunit (EC 1.7.1.4)): 5 of 14 genomes (NGR_b11390, Xaut_1080, Atu3902, Meso_1451, RHE_CH01782)
- nasE (Nitrite reductase, small subunit (EC 1.7.1.4)): 5 of 14 genomes (NGR_b11380, Xaut_1079, Atu3901, Meso_1452, RHE_CH01781)
- urtA (Urea ABC transporter, substrate-binding component): 5 of 14 genomes (Xaut_4149, blr1448, RPA3669, BBta_7018, AZC_1758)
- urtB (Urea ABC transporter, permease component 1): 5 of 14 genomes (Xaut_4150, blr1449, RPA3668, BBta_7017, AZC_1759)
- urtC (Urea ABC transporter, permease component 2): 5 of 14 genomes (Xaut_4151, blr1450, RPA3667, BBta_7016, AZC_1760)
- urtD (Urea ABC transporter, ATP-binding component 1): 5 of 14 genomes (Xaut_4152, blr1451, RPA3666, BBta_7015, AZC_1761)
- dppA (Dipeptide ABC transporter, substrate-binding component): 5 of 14 genomes (Xaut_4660, blr1036, RPA1473, BBta_0716, AZC_1511)
- dppB (Dipeptide ABC transporter, permease component 1): 5 of 14 genomes (Xaut_4659, blr1037, RPA1472, BBta_0717, AZC_1512)
- dppC (Dipeptide ABC transporter, permease component 2): 5 of 14 genomes (Xaut_4658, blr1038, RPA1471, BBta_0718, AZC_1513)
- dppDE (Dipeptide ABC transporter, ATP-binding component): 5 of 14 genomes (Xaut_4657, blr1039, RPA1470, BBta_0719, AZC_1514)
- uahC (Urea carboxylase-related aminomethyltransferase (EC 2.1.2.10)): 5 of 14 genomes (Xaut_1224, pRL90291, RPA1407, RHE_PE00120, AZC_4400)
- uahB (Urea carboxylase-related aminomethyltransferase (EC 2.1.2.10)): 5 of 14 genomes (Xaut_1223, pRL90292, RPA1406, RHE_PE00119, AZC_4401)
- uahA (Urea carboxylase (EC 6.3.4.6)): 5 of 14 genomes (Xaut_1222, pRL90293, RPA1405, RHE_PE00118, AZC_4402)
- hmp (Nitric oxide dioxygenase): 4 of 14 genomes (Xaut_2501, blr2807, BBta_2821, AZC_0683)
- nasB (Assimilatory nitrate reductase, small subunit (EC:1.7.99.4)): 4 of 14 genomes (Xaut_2500, blr2808, BBta_2822, AZC_0682)
- nirA (Ferredoxin--nitrite reductase (EC 1.7.7.1)): 4 of 14 genomes (Xaut_2499, bll4571, BBta_4137, AZC_0681)
- nasB2 (Assimilatory nitrate reductase, large subunit (EC:1.7.99.4)): 4 of 14 genomes (Xaut_2498, bll4570, BBta_4136, AZC_0680)
- urtE (Urea ABC transporter, ATP-binding component 2): 4 of 14 genomes (Xaut_4153, blr1452, RPA3665, BBta_7014)
- ureD (Urease accessory protein, UreD): 4 of 14 genomes (Xaut_4154, blr1453, RPA3664, BBta_7013)
- ureA (Urease, gamma subunit (EC 3.5.1.5)): 4 of 14 genomes (Xaut_4155, blr1454, RPA3663, BBta_7012)
- ureC (Urease, alpha subunit (EC 3.5.1.5)): 4 of 14 genomes (Xaut_4156, blr1457, RPA3660, BBta_7009)
- ureB (Urease, beta subunit (EC 3.5.1.5)): 3 of 14 genomes (blr1455, RPA3662, BBta_7011)
- cysG (Uroporphyrinogen-III methyltransferase (EC 2.1.1.107)): 2 of 14 genomes (NGR_b11360, Xaut_1077)
- atzF2 (Allophanate hydrolase (EC 3.5.1.54)): 2 of 14 genomes (Xaut_1221, AZC_4403)
- atzF (Allophanate hydrolase (EC 3.5.1.54)): 2 of 14 genomes (pRL90294, RHE_PE00117)
- speB (Agmatinase (EC 3.5.3.11)): 1 of 14 genomes (NGR_b03870)
- NGR_b03860 (Hypothetical protein): 1 of 14 genomes (NGR_b03860)
- Xaut_1081 (Hypothetical protein): 1 of 14 genomes (Xaut_1081)

Regulog: NtrC - Rhizobiales
Biological process: Nitrogen assimilation
Effector: Phosphorylated NtrB, signal histidine kinase
Regulator family: Fis
